Curated chemical-gene interactions, Comparative Toxicogenomics Database
Organism: Mus musculus

Interactions in context:
- the compound inhibits the reaction [Etoposide results in increased expression of IL6 mRNA] (PMID 17003255)
- the compound inhibits the reaction [Etoposide results in increased secretion of IL6 protein] (PMID 17003255)
- the compound inhibits the reaction [Etoposide results in increased phosphorylation of MAPKAPK2 protein] (PMID 17003255)

Compound: (4-(5-(4-fluorophenyl)-2-methylsulfanyl-3H-imidazol-4-yl)pyridin-2-yl)-(1-phenylethyl)amine (MeSH C522498)
